Possible mechanisms of action of TR for altering ECM turnover
Role of TGF-β1/SMADs signalling pathway in resveratrol-induced reduction of extracellular matrix deposition by dexamethasone-treated human trabecular meshwork cells. Amy Suzana Abu Bakar, et al. Korean J Physiol Pharmacol. 2024 Jul 1;28(4). PMC11211753, F6

(A) After latent TGF-β being activated, it binds to the TGF-ΒRII and phosphorylates TGF-ΒRI, forming a tetrameric complex. Activation of TGF-ΒRI leads to the downstream signalling of TGF-β involving SMAD proteins called TGF-β-SMAD dependent signalling pathway or also known as canonical signalling pathway. The phosphorylated receptors cause SMAD2 and SMAD3 to phosphorylate and subsequently attach to SMAD4, which amplifies signalling. The heteromeric SMAD complex accumulates in the nucleus and serves as a transcription factor to activate the transcription of fibrotic genes such as collagen, fibronectin, and α-SMA. SMAD7 is a negative regulator of SMAD 2/3 and inhibits fibrosis. (B) PAI-1 is a member of the serine protease inhibitor superfamily that binds to and inhibits the activity of uPA and tPA. tPA and uPA convert plasminogen into plasmin, which then activates the pro or latent MMPs into active form of MMPs that degrade ECM proteins. TR, resveratrol; ECM, extracellular matrix; TGF-β, transforming growth factor β; TGF-ΒRI, trans-membrane receptor type I; TGF-ΒRII, trans-membrane receptor type II; SMAD, suppressor of mothers against decapentaplegic; α-SMA, α-smooth muscle actin; PAI, plasminogen activator inhibitor; tPA, tissue plasminogen activator; uPA, urokinase plasminogen activator; MMP, matrix metalloproteinase

Text mining of the figure suggests these Homo sapiens genes: SMAD7, SMAD2, SMAD3, SMAD4, PLG
